(+)-copalyl diphosphate + H2O = (+)-copalol + diphosphate
Rhea reaction RHEA:40007

Participants:
- (+)-copalyl diphosphate [5α,9α,10β-labda-8(20),13-dien-15-yl diphosphate(3−)]: CHEBI:58635; formula C20H33O7P2, charge -3; SMILES C=C1CC[C@H]2C(C)(C)CCC[C@]2(C)[C@H]1CC/C(C)=C/COP(=O)([O-])OP(=O)([O-])[O-]
- H2O [water]: CHEBI:15377; formula H2O, charge 0; SMILES O
- (+)-copalol: CHEBI:76943; formula C20H34O, charge 0; SMILES C=C1CC[C@H]2C(C)(C)CCC[C@]2(C)[C@H]1CC/C(C)=C/CO
- diphosphate [diphosphate(3−)]: CHEBI:33019; formula HO7P2, charge -3; SMILES O=P([O-])([O-])OP(=O)([O-])O
Reaction SMILES (left to right): [H][C@@]12CCC(=C)[C@H](CC/C(C)=C/COP(=O)([O-])OP(=O)([O-])[O-])[C@@]1(C)CCCC2(C)C.[H]O[H]>>[H][C@]1(CC/C(C)=C/CO)C(=C)CC[C@@]2([H])C(C)(C)CCC[C@]12C.O=P([O-])([O-])OP(=O)([O-])O
Status: approved, chemically balanced.
Cross-references: MetaCyc RXN-12986

Enzymes curated in Swiss-Prot (1 proteins, 1 organisms):
- Mycobacterium tuberculosis (strain ATCC 25618 / H37Rv): Rv3378c, Tuberculosinyl adenosine transferase (P9WJ61; experimental; PMID:21290071)

Literature: PMID:21290071
